Apomorphine
Mus musculus, Comparative Toxicogenomics Database, MeSH D001058

Apomorphine results in increased activity of protein:
- Odc1 (PMID 10354516)

Interactions in context:
- CCKBR protein affects the susceptibility to Apomorphine (PMID 11702094)
- [[Apomorphine binds to and results in increased activity of DRD1 protein] co-treated with [Apomorphine binds to and results in increased activity of DRD2 protein]] results in decreased susceptibility to Pentylenetetrazole (PMID 8103921)
- Raclopride inhibits the reaction [[[Apomorphine binds to and results in increased activity of DRD1 protein] co-treated with [Apomorphine binds to and results in increased activity of DRD2 protein]] results in decreased susceptibility to Pentylenetetrazole] (PMID 8103921)
- SCH 23390 inhibits the reaction [[[Apomorphine binds to and results in increased activity of DRD1 protein] co-treated with [Apomorphine binds to and results in increased activity of DRD2 protein]] results in decreased susceptibility to Pentylenetetrazole] (PMID 8103921)
- DRD2 protein results in increased susceptibility to Apomorphine (PMID 19497322)
- DRD3 protein results in increased susceptibility to Apomorphine (PMID 19497322)
- RGS9 affects the susceptibility to Apomorphine (PMID 15728856)

Effects on cell and tissue processes:
- Apomorphine inhibits the reaction [[9-cis-retinal results in increased cellular response to high light intensity] which results in increased cell death], in Photoreceptor Cells, Cell Line (PMID 24519941)
- Apomorphine inhibits the reaction [methylmercuric chloride results in increased cell death], in Cerebral Cortex, Neurons, Cells, Cultured (PMID 30075218)
- Apomorphine results in increased glycosylation, in Hippocampus (PMID 6148936)
- Apomorphine results in increased glycosylation, in Corpus Striatum (PMID 6148936)
- Apomorphine results in increased glycosylation, in Neocortex (PMID 6148936)
- Apomorphine results in increased locomotion involved in locomotory behavior (PMID 29054324)
- chrysin inhibits the reaction [Oxidopamine promotes the reaction [Apomorphine results in increased locomotion involved in locomotory behavior]] (PMID 29054324)
- Oxidopamine promotes the reaction [Apomorphine results in increased locomotion involved in locomotory behavior] (PMID 29054324)
- Apomorphine results in increased locomotory behavior (PMID 25630971)
- decamethrin promotes the reaction [Apomorphine results in increased locomotory behavior] (PMID 25630971)
- Apomorphine results in increased regulation of male mating behavior (PMID 10818161)
